branched-chain fatty acid
=========================

SwissLipids class SLM:000782276.
Parent class: Fatty acids
ChEBI: CHEBI:58955
Lipid structures in the class: 10